Organism: Mus musculus

Receptors in cell-cell communication lists:
1. Ryk (Inactive tyrosine-protein kinase RYK): listed by NicheNet v1; predicted

Ligand: Pcdh20
Protein name: Protocadherin-20